Koduru2022 - Lactobacillus fermentum ATCC 14931 (BioModels MODEL2210190004): Fatty acid biosynthesis
Organism: Limosilactobacillus fermentum ATCC 14931
67 reactions and 16 genes.

- (R)-3-Hydroxydecanoyl-[acyl-carrier protein] -> H2O + trans-Dec-2-enoyl-[acyl-carrier protein] in the cytoplasm. 3R 3 Hydroxybutanoyl acyl carrier protein hydro lyase (EC 4.2.1.60), encoded by COBRAProtein33 [HMPREF0511_RS03960] or COBRAProtein32 [HMPREF0511_RS03920].
- H+ + NADH + trans-Dec-2-enoyl-[acyl-carrier protein] -> Decanoyl acyl carrier protein + NAD+ in the cytoplasm. Decanoyl acyl carrier proteinmalonyl CoA C acyltransferase (EC 1.3.1.9), encoded by COBRAProtein200 [HMPREF0511_RS03980].
- Decanoyl acyl carrier protein + H+ + Malonyl acyl carrier protein -> 3 Oxododecanoyl acyl carrier protein + acyl carrier protein + CO2 in the cytoplasm. Decanoyl acyl carrier proteinmalonyl acyl carrier protein C acyltransferase (EC 2.3.1.41), encoded by COBRAProtein40 [HMPREF0511_RS03950].
- 3 Oxododecanoyl acyl carrier protein + H+ + NADPH -> (R)-3-Hydroxydodecanoyl-[acyl-carrier protein] + NADP+ in the cytoplasm. 3R 3 Hydroxydodecanoyl acyl carrier proteinNADP oxidoreductase (EC 1.1.1.100), encoded by COBRAProtein38 [HMPREF0511_RS03945] or COBRAProtein36 [HMPREF0511_RS01195] or COBRAProtein37 [HMPREF0511_RS01200] or COBRAProtein39 [HMPREF0511_RS05190].
- (R)-3-Hydroxydodecanoyl-[acyl-carrier protein] -> H2O + trans-Dodec-2-enoyl-[acyl-carrier protein] in the cytoplasm. 3R 3 Hydroxybutanoyl acyl carrier protein hydro lyase (EC 4.2.1.61), encoded by COBRAProtein33 [HMPREF0511_RS03960] or COBRAProtein32 [HMPREF0511_RS03920].
- H+ + NADH + trans-Dodec-2-enoyl-[acyl-carrier protein] -> Dodecanoyl acyl carrier protein + NAD+ in the cytoplasm. Dodecanoyl acyl carrier protein malonyl CoA C acyltransferase (EC 1.3.1.9), encoded by COBRAProtein200 [HMPREF0511_RS03980].
- Dodecanoyl acyl carrier protein + H+ + Malonyl acyl carrier protein -> 3 Oxotetradecanoyl acyl carrier protein + acyl carrier protein + CO2 in the cytoplasm. Dodecanoyl acyl carrier proteinmalonyl acyl carrier protein C acyltransferase (EC 2.3.1.41), encoded by COBRAProtein40 [HMPREF0511_RS03950].
- 3 Oxotetradecanoyl acyl carrier protein + H+ + NADPH -> (R)-3-Hydroxytetradecanoyl-[acyl-carrier protein] + NADP+ in the cytoplasm. 3R 3 Hydroxytetradecanoyl acyl carrier proteinNADP oxidoreductase (EC 1.1.1.100), encoded by COBRAProtein38 [HMPREF0511_RS03945] or COBRAProtein36 [HMPREF0511_RS01195] or COBRAProtein37 [HMPREF0511_RS01200] or COBRAProtein39 [HMPREF0511_RS05190].
- (R)-3-Hydroxytetradecanoyl-[acyl-carrier protein] -> H2O + trans-Tetradec-2-enoyl-[acyl-carrier protein] in the cytoplasm. 3R 3 Hydroxypalmitoyl acyl carrier protein hydro lyase (EC 4.2.1.61), encoded by COBRAProtein33 [HMPREF0511_RS03960] or COBRAProtein32 [HMPREF0511_RS03920].
- H+ + NADH + trans-Tetradec-2-enoyl-[acyl-carrier protein] -> Tetradecanoyl acyl carrier protein + NAD+ in the cytoplasm. Tetradecanoyl acyl carrier proteinmalonyl CoA C acyltransferase (EC 1.3.1.9), encoded by COBRAProtein200 [HMPREF0511_RS03980].
- H+ + Malonyl acyl carrier protein + Tetradecanoyl acyl carrier protein -> 3 Oxohexadecanoyl acp + acyl carrier protein + CO2 in the cytoplasm. Tetradecanoyl acyl carrier proteinmalonyl acyl carrier protein C acyltransferase (EC 2.3.1.41), encoded by COBRAProtein40 [HMPREF0511_RS03950].
- 3 Oxohexadecanoyl acp + H+ + NADPH -> R-3-hydroxypalmitoyl-[acyl-carrier protein] + NADP+ in the cytoplasm. 3R 3 Hydroxypalmitoyl acyl carrier proteinNADP oxidoreductase (EC 1.1.1.100), encoded by COBRAProtein38 [HMPREF0511_RS03945] or COBRAProtein36 [HMPREF0511_RS01195] or COBRAProtein37 [HMPREF0511_RS01200] or COBRAProtein39 [HMPREF0511_RS05190].
- R-3-hydroxypalmitoyl-[acyl-carrier protein] -> H2O + trans-Hexadec-2-enoyl-[acyl-carrier protein] in the cytoplasm. 3R 3 Hydroxypalmitoyl acyl carrier protein hydro lyase (EC 4.2.1.61), encoded by COBRAProtein33 [HMPREF0511_RS03960] or COBRAProtein32 [HMPREF0511_RS03920].
- H+ + NADH + trans-Hexadec-2-enoyl-[acyl-carrier protein] -> NAD+ + Hexadecanoyl acyl carrier protein in the cytoplasm. Hexadecanoyl acyl carrier proteinmalonyl CoA C acyltransferase (EC 1.3.1.9), encoded by COBRAProtein200 [HMPREF0511_RS03980].
- H+ + Malonyl acyl carrier protein + Hexadecanoyl acyl carrier protein -> 3 Oxooctadecanoyl acp + acyl carrier protein + CO2 in the cytoplasm. Hexadecanoyl acyl carrier proteinmalonyl acyl carrier protein C acyltransferase (EC 2.3.1.41), encoded by COBRAProtein40 [HMPREF0511_RS03950].
- 3 Oxooctadecanoyl acp + H+ + NADPH -> (R)-3-Hydroxyoctadecanoyl-[acyl-carrier protein] + NADP+ in the cytoplasm. 3R 3 Hydroxyoctadecanoyl acyl carrier proteinNADP oxidoreductase (EC 1.1.1.100), encoded by COBRAProtein38 [HMPREF0511_RS03945] or COBRAProtein36 [HMPREF0511_RS01195] or COBRAProtein37 [HMPREF0511_RS01200] or COBRAProtein39 [HMPREF0511_RS05190].
- (R)-3-Hydroxyoctadecanoyl-[acyl-carrier protein] -> H2O + trans-octadec-2-enoyl-[acyl-carrier protein] in the cytoplasm. 3R 3 Hydroxyoctadecanoyl acyl carrier protein hydro lyase (EC 4.2.1.61), encoded by COBRAProtein33 [HMPREF0511_RS03960] or COBRAProtein32 [HMPREF0511_RS03920].
- H+ + NADH + trans-octadec-2-enoyl-[acyl-carrier protein] -> NAD+ + Octadecanoyl-ACP (n-C18:0ACP) in the cytoplasm. Octadecanoyl acyl carrier proteinmalonyl CoA C acyltransferase (EC 1.3.1.9), encoded by COBRAProtein200 [HMPREF0511_RS03980].
- trans-octadec-2-enoyl-[acyl-carrier protein] <-> cis-Octadec-2-enoyl-[acyl-carrier-protein] in the cytoplasm. Fatty acid enoyl isomerase (FabM reaction 181), no gene assigned.
- acyl carrier protein + Malonyl-CoA -> CoA + Malonyl acyl carrier protein in the cytoplasm. Malonyl CoAacyl carrier protein S malonyltransferase (EC 2.3.1.39), encoded by COBRAProtein335 [HMPREF0511_RS03940].
- H+ + Malonyl acyl carrier protein + Octanoyl acyl carrier protein -> 3 Oxodecanoyl acyl carrier protein + acyl carrier protein + CO2 in the cytoplasm. Octanoyl acyl carrier proteinmalonyl acyl carrier protein C acyltransferase decarboxylating (EC 2.3.1.41), encoded by COBRAProtein40 [HMPREF0511_RS03950].
- 3 Oxodecanoyl acyl carrier protein + H+ + NADPH -> (R)-3-Hydroxydecanoyl-[acyl-carrier protein] + NADP+ in the cytoplasm. 3R 3 Hydroxydecanoyl acyl carrier proteinNADP oxidoreductase (EC 1.1.1.100), encoded by COBRAProtein38 [HMPREF0511_RS03945] or COBRAProtein36 [HMPREF0511_RS01195] or COBRAProtein37 [HMPREF0511_RS01200] or COBRAProtein39 [HMPREF0511_RS05190].
- acyl carrier protein + Acetyl-CoA <-> Acetyl-ACP + CoA in the cytoplasm. acetyl-CoA:[acyl-carrier-protein] S-acetyltransferase (EC 2.3.1.38), encoded by COBRAProtein311 [HMPREF0511_RS03930].
- Acetyl-ACP + H+ + Malonyl acyl carrier protein -> acyl carrier protein + Acetoacetyl acyl carrier protein + CO2 in the cytoplasm. Acyl-[acyl-carrier-protein]:malonyl-[acyl-carrier-protein] C-acyltransferase (decarboxylating) (EC 2.3.1.41), encoded by COBRAProtein311 [HMPREF0511_RS03930].
- Acetoacetyl acyl carrier protein + H+ + NADPH -> 3R 3 Hydroxybutanoyl acyl carrier protein + NADP+ in the cytoplasm. 3R 3 Hydroxybutanoyl acyl carrier proteinNADP oxidoreductase (EC 1.1.1.100), encoded by COBRAProtein38 [HMPREF0511_RS03945] or COBRAProtein36 [HMPREF0511_RS01195] or COBRAProtein37 [HMPREF0511_RS01200] or COBRAProtein39 [HMPREF0511_RS05190].
- 3R 3 Hydroxybutanoyl acyl carrier protein -> But-2-enoyl-[acyl-carrier protein] + H2O in the cytoplasm. 3R 3 Hydroxybutanoyl acyl carrier protein hydro lyase (EC 4.2.1.58), encoded by COBRAProtein33 [HMPREF0511_RS03960] or COBRAProtein32 [HMPREF0511_RS03920].
- But-2-enoyl-[acyl-carrier protein] + H+ + NADH -> Butyryl acyl carrier protein + NAD+ in the cytoplasm. Butyryl acyl carrier proteinmalonyl CoA C acyltransferase (EC 1.3.1.9), encoded by COBRAProtein200 [HMPREF0511_RS03980].
- Butyryl acyl carrier protein + H+ + Malonyl acyl carrier protein -> 3 Oxohexanoyl acyl carrier protein + acyl carrier protein + CO2 in the cytoplasm. Butyryl acyl carrier proteinmalonyl acyl carrier proteinC acyltransferase decarboxylating (EC 2.3.1.41), encoded by COBRAProtein40 [HMPREF0511_RS03950].
- 3 Oxohexanoyl acyl carrier protein + H+ + NADPH -> (R)-3-Hydroxyhexanoyl-[acyl-carrier protein] + NADP+ in the cytoplasm. 3R 3 Hydroxyhexanoyl acyl carrier proteinNADP oxidoreductase (EC 1.1.1.100), encoded by COBRAProtein38 [HMPREF0511_RS03945] or COBRAProtein36 [HMPREF0511_RS01195] or COBRAProtein37 [HMPREF0511_RS01200] or COBRAProtein39 [HMPREF0511_RS05190].
- (R)-3-Hydroxyhexanoyl-[acyl-carrier protein] -> H2O + trans-Hex-2-enoyl-[acyl-carrier protein] in the cytoplasm. 3R 3 Hydroxybutanoyl acyl carrier protein hydro lyase (EC 4.2.1.58), encoded by COBRAProtein33 [HMPREF0511_RS03960] or COBRAProtein32 [HMPREF0511_RS03920].
- H+ + NADH + trans-Hex-2-enoyl-[acyl-carrier protein] -> Hexanoyl acyl carrier protein + NAD+ in the cytoplasm. Hexanoyl acyl carrier proteinmalonyl CoA C acyltransferase (EC 1.3.1.9), encoded by COBRAProtein200 [HMPREF0511_RS03980].
- H+ + Hexanoyl acyl carrier protein + Malonyl acyl carrier protein -> 3 Oxooctanoyl acyl carrier protein + acyl carrier protein + CO2 in the cytoplasm. Hexanoyl acyl carrier proteinmalonyl acyl carrier protein C acyltransferase (EC 2.3.1.41), encoded by COBRAProtein40 [HMPREF0511_RS03950].
- 3 Oxooctanoyl acyl carrier protein + H+ + NADPH -> (R)-3-Hydroxyoctanoyl-[acyl-carrier protein] + NADP+ in the cytoplasm. 3R 3 Hydroxyoctanoyl acyl carrier proteinNADP oxidoreductase (EC 1.1.1.100), encoded by COBRAProtein38 [HMPREF0511_RS03945] or COBRAProtein36 [HMPREF0511_RS01195] or COBRAProtein37 [HMPREF0511_RS01200] or COBRAProtein39 [HMPREF0511_RS05190].
- (R)-3-Hydroxyoctanoyl-[acyl-carrier protein] -> H2O + trans-Oct-2-enoyl-[acyl-carrier protein] in the cytoplasm. 3R 3 Hydroxybutanoyl acyl carrier protein hydro lyase (EC 4.2.1.58), encoded by COBRAProtein33 [HMPREF0511_RS03960] or COBRAProtein32 [HMPREF0511_RS03920].
- H+ + NADH + trans-Oct-2-enoyl-[acyl-carrier protein] -> NAD+ + Octanoyl acyl carrier protein in the cytoplasm. Octanoyl acyl carrier proteinmalonyl CoA C acyltransferase (EC 1.3.1.9), encoded by COBRAProtein200 [HMPREF0511_RS03980].
- H2O + Octanoyl acyl carrier protein -> acyl carrier protein + H+ + octanoate (n-C8:0) in the cytoplasm. fatty-acyl-ACP hydrolase (EC 3.1.2.14), encoded by COBRAProtein204 [HMPREF0511_RS08660].
- Acetyl-CoA + H+ + Malonyl acyl carrier protein -> Acetoacetyl acyl carrier protein + CO2 + CoA in the cytoplasm. beta-ketoacyl-ACP synthase III (EC 2.3.1.41), encoded by COBRAProtein311 [HMPREF0511_RS03930].
- dec3eACP + H+ + Malonyl acyl carrier protein -> 3oddec5eACP + acyl carrier protein + CO2 in the cytoplasm. 3-oxoacyl-[acyl-carrier-protein] synthase (n-C12:1) (EC 2.3.1.41), encoded by COBRAProtein311 [HMPREF0511_RS03930].
- 3oddec5eACP + H+ + NADPH -> 3hddec5eACP + NADP+ in the cytoplasm. 3-oxoacyl-[acyl-carrier-protein] reductase (n-C12:1) (EC 1.1.1.100), encoded by COBRAProtein38 [HMPREF0511_RS03945].
- 3hddec5eACP -> H2O + t3ddec5eACP in the cytoplasm. 3-hydroxyacyl-[acyl-carrier-protein] dehydratase (n-C12:1) (EC 4.2.1.61), encoded by COBRAProtein32 [HMPREF0511_RS03920].
- H+ + NADH + t3ddec5eACP -> Cis-dodec-5-enoyl-[acyl-carrier protein] (n-C12:1) + NAD+ in the cytoplasm. enoyl-[acyl-carrier protein] reductase II (EC 1.3.1.9), encoded by COBRAProtein368 [HMPREF0511_RS00675].
- Cis-dodec-5-enoyl-[acyl-carrier protein] (n-C12:1) + H+ + Malonyl acyl carrier protein -> 3-oxo-cis-myristol-7-eoyl-[acyl-carrier protein] + acyl carrier protein + CO2 in the cytoplasm. 3-oxoacyl-[acyl-carrier-protein] synthase (n-C14:1) (EC 2.3.1.41), encoded by COBRAProtein311 [HMPREF0511_RS03930].
- 3-oxo-cis-myristol-7-eoyl-[acyl-carrier protein] + H+ + NADPH -> (R)-3-hydroxy-cis-myristol-7-eoyl-[acyl-carrier protein] + NADP+ in the cytoplasm. 3-oxoacyl-[acyl-carrier-protein] reductase (n-C14:1) (EC 1.1.1.100), encoded by COBRAProtein38 [HMPREF0511_RS03945].
- (R)-3-hydroxy-cis-myristol-7-eoyl-[acyl-carrier protein] -> H2O + Trans-3-cis-7-myristoleoyl-[acyl-carrier protein] in the cytoplasm. 3-hydroxyacyl-[acyl-carrier-protein] dehydratase (n-C14:1) (EC 4.2.1.61), encoded by COBRAProtein32 [HMPREF0511_RS03920].
- H+ + NADH + Trans-3-cis-7-myristoleoyl-[acyl-carrier protein] -> NAD+ + Cis-tetradec-7-enoyl-[acyl-carrier protein] (n-C14:1) in the cytoplasm. enoyl-[acyl-carrier protein] reductase II (EC 1.3.1.9), encoded by COBRAProtein368 [HMPREF0511_RS00675].
- H+ + Malonyl acyl carrier protein + Cis-tetradec-7-enoyl-[acyl-carrier protein] (n-C14:1) -> 3-oxo-cis-palm-9-eoyl-[acyl-carrier protein] + acyl carrier protein + CO2 in the cytoplasm. 3-oxoacyl-[acyl-carrier-protein] synthase (n-C16:1) (EC 2.3.1.41), encoded by COBRAProtein311 [HMPREF0511_RS03930].
- 3-oxo-cis-palm-9-eoyl-[acyl-carrier protein] + H+ + NADPH -> (R)-3-hydroxy-cis-palm-9-eoyl-[acyl-carrier protein] + NADP+ in the cytoplasm. 3-oxoacyl-[acyl-carrier-protein] reductase (n-C16:1) (EC 1.1.1.100), encoded by COBRAProtein38 [HMPREF0511_RS03945].
- (R)-3-hydroxy-cis-palm-9-eoyl-[acyl-carrier protein] -> H2O + Trans-3-cis-9-palmitoleoyl-[acyl-carrier protein] in the cytoplasm. 3-hydroxyacyl-[acyl-carrier-protein] dehydratase (n-C16:1) (EC 4.2.1.61), encoded by COBRAProtein32 [HMPREF0511_RS03920].
- H+ + NADH + Trans-3-cis-9-palmitoleoyl-[acyl-carrier protein] -> Hexadecanoyl acyl carrier protein + NAD+ in the cytoplasm. enoyl-[acyl-carrier protein] reductase II (EC 1.3.1.9), encoded by COBRAProtein368 [HMPREF0511_RS00675].
- H+ + Hexadecanoyl acyl carrier protein + Malonyl acyl carrier protein -> 3ococtd9eACP + acyl carrier protein + CO2 in the cytoplasm. 3-oxoacyl-[acyl-carrier-protein] synthase (n-C18:1) (EC 2.3.1.41), encoded by COBRAProtein311 [HMPREF0511_RS03930].
- 3ococtd9eACP + H+ + NADPH -> 3hcoctd9eACP + NADP+ in the cytoplasm. 3-oxoacyl-[acyl-carrier-protein] reductase (n-C18:1) (EC 1.1.1.100), encoded by COBRAProtein38 [HMPREF0511_RS03945].
- 3hcoctd9eACP -> H2O + t3c9octdeACP in the cytoplasm. 3-hydroxyacyl-[acyl-carrier-protein] dehydratase (n-C18:1) (EC 4.2.1.61), encoded by COBRAProtein32 [HMPREF0511_RS03920].
- H+ + NADH + t3c9octdeACP -> NAD+ + Cis-octadec-9-enoyl-[acyl-carrier protein] (n-C18 1) in the cytoplasm. enoyl-[acyl-carrier protein] reductase II (EC 1.3.1.9), encoded by COBRAProtein368 [HMPREF0511_RS00675].
- H+ + Hexadecanoyl acyl carrier protein + Malonyl acyl carrier protein -> 3-oxo-cis-vacc-11-enoyl-[acyl-carrier protein] + acyl carrier protein + CO2 in the cytoplasm. 3-oxoacyl-[acyl-carrier-protein] synthase (n-C18:1) (EC 2.3.1.41), encoded by COBRAProtein311 [HMPREF0511_RS03930].
- 3-oxo-cis-vacc-11-enoyl-[acyl-carrier protein] + H+ + NADPH -> (R)-3-hydroxy-cis-vacc-11-enoyl-[acyl-carrier protein] + NADP+ in the cytoplasm. 3-oxoacyl-[acyl-carrier-protein] reductase (n-C18:1) (EC 1.1.1.100), encoded by COBRAProtein38 [HMPREF0511_RS03945].
- (R)-3-hydroxy-cis-vacc-11-enoyl-[acyl-carrier protein] -> H2O + Trans-3-cis-11-vacceoyl-[acyl-carrier protein] in the cytoplasm. 3-hydroxyacyl-[acyl-carrier-protein] dehydratase (n-C18:1) (EC 4.2.1.59), encoded by COBRAProtein32 [HMPREF0511_RS03920].
- H+ + NADH + Trans-3-cis-11-vacceoyl-[acyl-carrier protein] -> cvaceACP + NAD+ in the cytoplasm. enoyl-[acyl-carrier protein] reductase II (EC 1.3.1.9), encoded by COBRAProtein368 [HMPREF0511_RS00675].
- H2O + Hexadecanoyl acyl carrier protein -> acyl carrier protein + H+ + Hexadecanoate (n-C16:0) in the cytoplasm. fatty-acyl-ACP hydrolase (EC 3.1.2.14), encoded by COBRAProtein204 [HMPREF0511_RS08660].
- trans-Hexadec-2-enoyl-[acyl-carrier protein] <-> cis-Hexadec-2-enoyl-[acyl-carrier protein] in the cytoplasm. Fatty acid enoyl isomerase (FabM reaction), no gene assigned.
- H2O + Tetradecanoyl acyl carrier protein -> acyl carrier protein + H+ + tetradecanoate (n-C14:0) in the cytoplasm. fatty-acyl-ACP hydrolase (EC 3.1.2.14), encoded by COBRAProtein204 [HMPREF0511_RS08660].
- Dodecanoyl acyl carrier protein + H2O -> acyl carrier protein + Dodecanoate (n-C12:0) + H+ in the cytoplasm. fatty-acyl-ACP hydrolase (EC 3.1.2.14), encoded by COBRAProtein204 [HMPREF0511_RS08660].
- Decanoyl acyl carrier protein + H2O -> acyl carrier protein + Decanoate (n-C10:0) + H+ in the cytoplasm. fatty-acyl-ACP hydrolase (EC 3.1.2.14), encoded by COBRAProtein204 [HMPREF0511_RS08660].
- Acetyl-CoA + 17 H+ + 6 Malonyl-CoA + 12 NADPH -> 6 CO2 + 7 CoA + 5 H2O + 12 NADP+ + tetradecanoate (n-C14:0) in the cytoplasm. b-ketoacyl synthetase (n-C14:0) (EC 2.3.1.41), encoded by COBRAProtein311 [HMPREF0511_RS03930].
- Acetyl-CoA + 19 H+ + 7 Malonyl-CoA + 13 NADPH -> 7 CO2 + 8 CoA + 6 H2O + Hexadecenoate (n-C16:1) + 13 NADP+ in the cytoplasm. b-ketoacyl synthetase (n-C16:1) (EC 2.3.1.41), encoded by COBRAProtein311 [HMPREF0511_RS03930].
- Acetyl-CoA + 20 H+ + 7 Malonyl-CoA + 14 NADPH -> 7 CO2 + 8 CoA + 6 H2O + Hexadecanoate (n-C16:0) + 14 NADP+ in the cytoplasm. b-ketoacyl synthetase (palmitate, n-C16:0) (EC 2.3.1.41), encoded by COBRAProtein311 [HMPREF0511_RS03930].
- Acetyl-CoA + Carboxybiotin-carboxyl-carrier protein -> Holo-carboxylase + Malonyl-CoA in the cytoplasm. Acetyl CoA carbon dioxide ligase ADP forming (EC 6.4.1.2), encoded by COBRAProtein564 [HMPREF0511_RS03975] and COBRAProtein563 [HMPREF0511_RS03970].
- ATP + Holo-carboxylase + Bicarbonate -> ADP + Carboxybiotin-carboxyl-carrier protein + H+ + Phosphate in the cytoplasm. biotin carboxyl carrier protein carbon dioxide ligase ADP forming (EC 6.3.4.14), encoded by COBRAProtein124 [HMPREF0511_RS03990] and COBRAProtein569 [HMPREF0511_RS00805].